Text mining of the figure suggests these Homo sapiens genes: PIK3R5, PIK3CD, MAPK8, PIK3CA, PIK3R6, PIK3CB, MAP2K6, MAP2K5, MTOR, MAPK3, MAP2K7, AKT1, PIK3CG, MLST8, RICTOR, MAPKAP1, RAF1, MAPK1, BRAF, TRERF1, MAPK11, MAPK9, PIK3R3, PIK3R4, ARAF, MAPK13, MAP2K4, MAPK14, RPTOR, MAPK10, AKT3, MAP2K3, AKT2, MAPK12

Caption: PI3K pathway components showing the level at which the inhibitory compounds used in this study have their activity. Optimal induction of cell death requires inhibition of both PI3K/Akt and of mTORC1 signalling. This can be achieved by dual inhibitors PI103 and BEZ235 or by combining PIK90 or AKTi1/2 with rapamycin.
Paper: Optimal induction of myeloma cell death requires dual blockade of phosphoinositide 3-kinase and mTOR signalling and is determined by translocation subtype. Chloe Stengel, et al. Leukemia. 2012 Aug;26(8):1761-1770. PMC3392205, Figure 7
Pathway figure: Optimal induction of myeloma cell death requires dual blockade of phosphoinositide 3-kinase and mTOR signalling and is determined by translocation subtype
